# Oxygen (part 4 of 8)
KEGG compound C00007

Reactions:
  Choline + Oxygen + 2 Reduced ferredoxin + 2 H+ <=> Betaine aldehyde + 2 H2O + 2 Oxidized ferredoxin (R07409, EC 1.14.15.7)
  gamma-L-Glutamylputrescine + H2O + Oxygen <=> gamma-Glutamyl-gamma-aminobutyraldehyde + Ammonia + Hydrogen peroxide (R07415, EC 1.4.3.-)
  Indolin-2-one + [Reduced NADPH---hemoprotein reductase] + Oxygen <=> 3-Hydroxyindolin-2-one + [Oxidized NADPH---hemoprotein reductase] + H2O (R07421, EC 1.14.14.157)
  3-Hydroxyindolin-2-one + [Reduced NADPH---hemoprotein reductase] + Oxygen <=> HBOA + [Oxidized NADPH---hemoprotein reductase] + H2O (R07422, EC 1.14.14.109)
  HBOA + [Reduced NADPH---hemoprotein reductase] + Oxygen <=> DIBOA + [Oxidized NADPH---hemoprotein reductase] + H2O (R07423, EC 1.14.14.110)
  6-Oxocampestanol + Oxygen + NADPH <=> Cathasterone + NADP+ + H2O (R07430, EC 1.14.13.-)
  Cathasterone + Oxygen + Reduced acceptor <=> Teasterone + H2O + Acceptor (R07431, EC 1.14.-.-)
  Ferulate + NADPH + H+ + Oxygen <=> 5-Hydroxyferulic acid + NADP+ + H2O (R07440, EC 1.14.13.-)
  Campesterol + Oxygen + [Reduced NADPH---hemoprotein reductase] <=> 22alpha-Hydroxy-campesterol + [Oxidized NADPH---hemoprotein reductase] + H2O (R07445, EC 1.14.14.178, 1.14.13.-)
  22alpha-Hydroxy-campesterol + [Reduced NADPH---hemoprotein reductase] + Oxygen <=> (22S)-22-Hydroxycampest-4-en-3-one + [Oxidized NADPH---hemoprotein reductase] + 2 H2O (R07446, EC 1.14.19.79)
  6-Deoxocathasterone + Oxygen <=> 6-Deoxoteasterone + H2O (R07448, EC 1.14.-.-)
  6-Deoxocastasterone + Oxygen + [Reduced NADPH---hemoprotein reductase] <=> 6alpha-Hydroxycastasterone + H2O + [Oxidized NADPH---hemoprotein reductase] (R07450, EC 1.14.14.179, 1.14.-.-)
  6alpha-Hydroxycastasterone + Oxygen + [Reduced NADPH---hemoprotein reductase] <=> Castasterone + 2 H2O + [Oxidized NADPH---hemoprotein reductase] (R07451, EC 1.14.14.179, 1.14.-.-)
  Campest-4-en-3-one + Oxygen + [Reduced NADPH---hemoprotein reductase] <=> (22S)-22-Hydroxycampest-4-en-3-one + [Oxidized NADPH---hemoprotein reductase] + H2O (R07452, EC 1.14.14.178, 1.14.13.-)
  5alpha-Campestan-3-one + Oxygen + [Reduced NADPH---hemoprotein reductase] <=> 22alpha-Hydroxy-5alpha-campestan-3-one + [Oxidized NADPH---hemoprotein reductase] + H2O (R07453, EC 1.14.14.178, 1.14.13.-)
  Campestanol + Oxygen + [Reduced NADPH---hemoprotein reductase] <=> 6-Deoxocathasterone + [Oxidized NADPH---hemoprotein reductase] + H2O (R07454, EC 1.14.14.178, 1.14.13.-)
  6-Deoxoteasterone + 2 Oxygen + 2 [Reduced NADPH---hemoprotein reductase] <=> Teasterone + 3 H2O + 2 [Oxidized NADPH---hemoprotein reductase] (R07455, EC 1.14.14.179)
  3-Dehydro-6-deoxoteasterone + 2 Oxygen + 2 [Reduced NADPH---hemoprotein reductase] <=> 3-Dehydroteasterone + 3 H2O + 2 [Oxidized NADPH---hemoprotein reductase] (R07457, EC 1.14.14.179)
  6-Deoxotyphasterol + 2 Oxygen + 2 [Reduced NADPH---hemoprotein reductase] <=> Typhasterol + 3 H2O + 2 [Oxidized NADPH---hemoprotein reductase] (R07458, EC 1.14.14.179)
  Glycine + Oxygen <=> Iminoglycine + Hydrogen peroxide (R07463, EC 1.4.3.19)
  Campestanol + Oxygen + Reduced acceptor <=> 6alpha-Hydroxycampestanol + H2O + Acceptor (R07467)
  Typhasterol + NADPH + H+ + Oxygen <=> Castasterone + NADP+ + H2O (R07470, EC 1.14.-.-)
  Castasterone + [Reduced NADPH---hemoprotein reductase] + Oxygen <=> Brassinolide + [Oxidized NADPH---hemoprotein reductase] + 2 H2O (R07471, EC 1.14.14.180, 1.14.-.-)
  6-Deoxotyphasterol + NADPH + H+ + Oxygen <=> 6-Deoxocastasterone + NADP+ + H2O (R07474, EC 1.14.-.-)
  Delta7-Avenasterol + 2 Ferrocytochrome b5 + Oxygen + 2 H+ <=> 5-Dehydroavenasterol + 2 Ferricytochrome b5 + 2 H2O (R07486, EC 1.14.19.20)
  beta-Sitosterol + NADPH + H+ + Oxygen <=> Stigmasterol + NADP+ + 2 H2O (R07489, EC 1.14.19.41)
  Episterol + 2 Ferrocytochrome b5 + Oxygen + 2 H+ <=> 5-Dehydroepisterol + 2 Ferricytochrome b5 + 2 H2O (R07491, EC 1.14.19.20)
  5-Dehydroepisterol + NADPH + H+ + Oxygen <=> Ergosta-5,7,22,24(28)-tetraen-3beta-ol + NADP+ + 2 H2O (R07506, EC 1.14.19.41)
  14-Demethyllanosterol + 6 Ferrocytochrome b5 + 3 Oxygen + 6 H+ <=> 4alpha-Methylzymosterol-4-carboxylate + 6 Ferricytochrome b5 + 4 H2O (R07509, EC 1.14.18.9)
  Lycopene + Reduced acceptor + Oxygen <=> 3,4-Dehydrolycopene + Acceptor + H2O (R07518, EC 1.3.99.30)
  Spirilloxanthin + 2 Oxygen + 4 Reduced ferredoxin + 4 H+ <=> 2-Ketospirilloxanthin + 3 H2O + 4 Oxidized ferredoxin (R07525, EC 1.14.15.9)
  2-Ketospirilloxanthin + 2 Oxygen + 4 Reduced ferredoxin + 4 H+ <=> 2,2'-Diketospirilloxanthin + 3 H2O + 4 Oxidized ferredoxin (R07526, EC 1.14.15.9)
  alpha-Carotene + 2 Reduced ferredoxin + H+ + Oxygen <=> Zeinoxanthin + 2 Oxidized ferredoxin + H2O (R07530, EC 1.14.15.24, 1.14.-.-)
  Zeinoxanthin + [Reduced NADPH---hemoprotein reductase] + Oxygen <=> Lutein + [Oxidized NADPH---hemoprotein reductase] + H2O (R07531, EC 1.14.14.158)
  Spheroidene + 2 Oxygen + 4 Reduced ferredoxin + 4 H+ <=> Spheroidenone + 3 H2O + 4 Oxidized ferredoxin (R07537, EC 1.14.15.9)
  Hydroxyspheroidene + 2 Oxygen + 4 Reduced ferredoxin + 4 H+ <=> Hydroxyspheroidenone + 3 H2O + 4 Oxidized ferredoxin (R07538, EC 1.14.15.9)
  (3R,2'S)-Myxol 2'-alpha-L-fucoside + 2 Reduced acceptor + 2 Oxygen <=> (3S,2'S)-4-Ketomyxol 2'-alpha-L-fucoside + 2 Acceptor + 3 H2O (R07557, EC 1.14.99.64)
  beta-Carotene + 2 Reduced ferredoxin + H+ + Oxygen <=> beta-Cryptoxanthin + 2 Oxidized ferredoxin + H2O (R07558, EC 1.14.15.24, 1.14.13.-)
  beta-Cryptoxanthin + 2 Reduced ferredoxin + H+ + Oxygen <=> Zeaxanthin + 2 Oxidized ferredoxin + H2O (R07559, EC 1.14.15.24, 1.14.13.-)
  Echinenone + 2 Reduced ferredoxin + H+ + Oxygen <=> 3'-Hydroxyechinenone + 2 Oxidized ferredoxin + H2O (R07561, EC 1.14.15.24, 1.14.13.-)
  Echinenone + 2 Reduced ferredoxin + H+ + Oxygen <=> 3-Hydroxyechinenone + 2 Oxidized ferredoxin + H2O (R07562, EC 1.14.15.24)
  Echinenone + 2 Reduced acceptor + 2 Oxygen <=> Canthaxanthin + 2 Acceptor + 3 H2O (R07563, EC 1.14.99.63)
  beta-Cryptoxanthin + 2 Reduced acceptor + 2 Oxygen <=> 3'-Hydroxyechinenone + 2 Acceptor + 3 H2O (R07564, EC 1.14.99.63)
  beta-Cryptoxanthin + 2 Reduced acceptor + 2 Oxygen <=> 3-Hydroxyechinenone + 2 Acceptor + 3 H2O (R07565, EC 1.14.99.64)
  3'-Hydroxyechinenone + 2 Reduced acceptor + 2 Oxygen <=> Phoenicoxanthin + 2 Acceptor + 3 H2O (R07566, EC 1.14.99.64)
  3-Hydroxyechinenone + 2 Reduced acceptor + 2 Oxygen <=> Phoenicoxanthin + 2 Acceptor + 3 H2O (R07567, EC 1.14.99.63)
  Canthaxanthin + 2 Reduced ferredoxin + H+ + Oxygen <=> Phoenicoxanthin + 2 Oxidized ferredoxin + H2O (R07568, EC 1.14.15.24)
  3'-Hydroxyechinenone + 2 Reduced ferredoxin + H+ + Oxygen <=> Adonixanthin + 2 Oxidized ferredoxin + H2O (R07569, EC 1.14.15.24)
  3-Hydroxyechinenone + 2 Reduced ferredoxin + H+ + Oxygen <=> Adonixanthin + 2 Oxidized ferredoxin + H2O (R07570, EC 1.14.15.24)
  Zeaxanthin + 2 Reduced acceptor + 2 Oxygen <=> Adonixanthin + 2 Acceptor + 3 H2O (R07571, EC 1.14.99.64)
  Phoenicoxanthin + 2 Reduced ferredoxin + H+ + Oxygen <=> Astaxanthin + 2 Oxidized ferredoxin + H2O (R07572, EC 1.14.15.24)
  Adonixanthin + 2 Reduced acceptor + 2 Oxygen <=> Astaxanthin + 2 Acceptor + 3 H2O (R07573, EC 1.14.99.64)
  L-Lysine + Oxygen + H2O <=> L-2-Aminoadipate 6-semialdehyde + Hydrogen peroxide + Ammonia (R07598, EC 1.4.3.20)
  1-Hydroxy-2-naphthoate + Oxygen <=> (3Z)-4-(2-Carboxyphenyl)-2-oxobut-3-enoate (R07657, EC 1.13.11.38)
  Toluene-4-sulfonate + Oxygen <=> 4-Cresol + Sulfate (R07663, EC 1.14.13.-)
  3-Cresol + Oxygen + NADH + H+ <=> 3-Hydroxybenzyl alcohol + NAD+ + H2O (R07665, EC 1.14.13.-)
  1,6-Naphthalenedisulfonic acid + Oxygen <=> 1,2-Dihydroxynaphthalene-6-sulfonate + Sulfite (R07682, EC 1.14.99.-)
  2,6-Naphthalenedisulfonic acid + Oxygen <=> 1,2-Dihydroxynaphthalene-6-sulfonate + Sulfite (R07683, EC 1.14.99.-)
  1,2-Dihydroxynaphthalene-6-sulfonate + Oxygen <=> (Z)-4-(2-Hydroxy-5-sulfonatophenyl)-2-oxo-3-butenoate (R07684, EC 1.13.11.-)
  5-Sulfosalicylate + Oxygen <=> 2,5-Dihydroxybenzoate + Sulfate (R07686)
  Anthracene + Oxygen + 2 H+ + 2 e- <=> Anthracene-9,10-dihydrodiol (R07687, EC 1.14.-.-)
  3-Hydroxy-2-naphthoate + Oxygen <=> 3-[6-(Carboxymethylene)cyclohexa-2,4-dien-1-ylidene]-2-oxopropanate (R07691, EC 1.13.11.-)
  Phenylboronic acid + Oxygen <=> Phenol + Boric acid (R07697, EC 1.14.-.-)
  1-Naphthalenesulfonic acid + Oxygen <=> Naphthalene-1,2-diol + Sulfite (R07698, EC 1.14.99.-)
  2-Naphthalenesulfonic acid + Oxygen <=> Naphthalene-1,2-diol + Sulfite (R07699, EC 1.14.99.-)
  Aniline + Oxygen <=> Catechol + Ammonia (R07700, EC 1.14.-.-)
  1,2-Anthracenediol + Oxygen <=> 4-(3-Hydroxy-2-naphthyl)-2-oxobut-3-enoic acid (R07701, EC 1.13.11.-)
  1,2-Anthracenediol + Oxygen <=> 3-(2-Carboxyvinyl)naphthalene-2-carboxylic acid (R07702, EC 1.13.11.-)
  Anthracene + Oxygen + NADH + H+ <=> Anthracene-cis-1,2-dihydrodiol + NAD+ (R07704, EC 1.14.12.12)
  Nitrobenzene + Oxygen + NADH + H+ <=> Catechol + Nitrite + NAD+ (R07706, EC 1.14.12.23)
  Salicylate + NADH + Oxygen + H+ <=> 2,5-Dihydroxybenzoate + NAD+ + H2O (R07709, EC 1.14.13.172)
  Salicylate + NADPH + Oxygen + H+ <=> 2,5-Dihydroxybenzoate + NADP+ + H2O (R07710, EC 1.14.13.172)
  Liquiritigenin + NADPH + H+ + Oxygen <=> 6,7,4'-Trihydroxyflavanone + NADP+ + H2O (R07711, EC 1.14.13.-)
  Liquiritigenin + 2-Oxoglutarate + Oxygen <=> 7,4'-Dihydroxyflavone + Succinate + CO2 + H2O (R07712, EC 1.14.20.5)
  7,4'-Dihydroxyflavone + 2 NADPH + 2 H+ + Oxygen <=> 2,7,4'-Trihydroxyisoflavanone + 2 NADP+ + H2O (R07714)
  6,7,4'-Trihydroxyflavanone + Oxygen + [Reduced NADPH---hemoprotein reductase] <=> 2,6,7,4'-Tetrahydroxyisoflavanone + H2O + [Oxidized NADPH---hemoprotein reductase] (R07715, EC 1.14.14.87)
  Calycosin + [Reduced NADPH---hemoprotein reductase] + Oxygen <=> Pseudobaptigenin + [Oxidized NADPH---hemoprotein reductase] + 2 H2O (R07745, EC 1.14.19.63)
  Pseudobaptigenin + [Reduced NADPH---hemoprotein reductase] + Oxygen <=> 2',7-Dihydroxy-4',5'-methylenedioxyisoflavone + [Oxidized NADPH---hemoprotein reductase] + H2O (R07746, EC 1.14.14.90)
  Biochanin A + [Reduced NADPH---hemoprotein reductase] + Oxygen <=> Pratensein + [Oxidized NADPH---hemoprotein reductase] + H2O (R07776, EC 1.14.14.88)
  Liquiritigenin + Oxygen + [Reduced NADPH---hemoprotein reductase] <=> 2,7,4'-Trihydroxyisoflavanone + H2O + [Oxidized NADPH---hemoprotein reductase] (R07777, EC 1.14.14.87)
  Naringenin + Oxygen + [Reduced NADPH---hemoprotein reductase] <=> 2-Hydroxy-2,3-dihydrogenistein + H2O + [Oxidized NADPH---hemoprotein reductase] (R07778, EC 1.14.14.87)
  Bromoxynil + 2 NADPH + 2 H+ + Oxygen <=> 2,6-Dibromohydroquinone + 2 NADP+ + Hydrogen cyanide + H2O (R07779, EC 1.14.13.50)
  22alpha-Hydroxy-campesterol + [Reduced NADPH---hemoprotein reductase] + Oxygen <=> (22R,23R)-22,23-Dihydroxycampesterol + [Oxidized NADPH---hemoprotein reductase] + H2O (R07786, EC 1.14.14.147)
  (22S)-22-Hydroxycampest-4-en-3-one + [Reduced NADPH---hemoprotein reductase] + Oxygen <=> (22R,23R)-22,23-Dihydroxy-campest-4-en-3-one + [Oxidized NADPH---hemoprotein reductase] + H2O (R07787, EC 1.14.14.147)
  22alpha-Hydroxy-5alpha-campestan-3-one + [Reduced NADPH---hemoprotein reductase] + Oxygen <=> 3-Dehydro-6-deoxoteasterone + [Oxidized NADPH---hemoprotein reductase] + H2O (R07791, EC 1.14.14.147)
  3-epi-6-Deoxocathasterone + [Reduced NADPH---hemoprotein reductase] + Oxygen <=> 6-Deoxotyphasterol + [Oxidized NADPH---hemoprotein reductase] + H2O (R07792, EC 1.14.14.147)
  4-Chloroaniline + Oxygen + 2 H+ <=> 4-Chlorocatechol + Ammonia (R07793, EC 1.14.-.-)
  3-Sulfocatechol + Oxygen + H2O <=> 2-Hydroxymuconate + Sulfite (R07795, EC 1.13.11.2)
  Fluoren-9-one + Oxygen + H+ + NADH <=> 1-Hydro-1,1a-dihydroxy-9-fluorenone + NAD+ (R07799, EC 1.14.12.-)
  2,3-Dihydroxy-2'-carboxybiphenyl + Oxygen <=> 2-Hydroxy-6-oxo-6-(2-carboxyphenyl)-hexa-2,4-dienoate (R07801, EC 1.13.-.-)
  3-Chlorocatechol + Oxygen <=> 3-Chloro-2-hydroxymuconic semialdehyde (R07827, EC 1.13.11.39)
  Thiobenzamide + Oxygen + NADPH + H+ <=> Thiobenzamide S-oxide + NADP+ + H2O (R07836, EC 1.14.13.-)
  Thiobenzamide S-oxide + NADPH + H+ + Oxygen <=> Thiobenzamide S,S-dioxide + NADP+ + H2O (R07837, EC 1.14.13.-)
  alpha-Carotene + [Reduced NADPH---hemoprotein reductase] + Oxygen <=> alpha-Cryptoxanthin + [Oxidized NADPH---hemoprotein reductase] + H2O (R07850, EC 1.14.14.158)
  alpha-Cryptoxanthin + 2 Reduced ferredoxin + H+ + Oxygen <=> Lutein + 2 Oxidized ferredoxin + H2O (R07851, EC 1.14.15.24)
  (9Z,12Z,15Z)-Octadecatrienoic acid + Reduced acceptor + Oxygen <=> Stearidonic acid + Acceptor + 2 H2O (R07861, EC 1.14.19.-)
  (9Z,12Z,15Z)-Octadecatrienoic acid + Oxygen <=> 9(S)-HPOT (R07864, EC 1.13.11.12)
  (9Z,12Z,15Z)-Octadecatrienoic acid + Oxygen <=> 13(S)-HPOT (R07869, EC 1.13.11.12)
  (9Z,12Z,15Z)-Octadecatrienoyl-CoA + 2 Ferrocytochrome b5 + Oxygen + 2 H+ <=> (6Z,9Z,12Z,15Z)-Octadecatetraenoyl-CoA + 2 Ferricytochrome b5 + 2 H2O (R07933, EC 1.14.19.3)
  (6Z,9Z,12Z,15Z,18Z,21Z)-Tetracosahexaenoyl-CoA + Oxygen <=> (2E,6Z,9Z,12Z,15Z,18Z,21Z)-Tetracosaheptaenoyl-CoA + Hydrogen peroxide (R07934, EC 1.3.3.6)
  Caffeine + NADPH + Oxygen + H+ <=> 1,7-Dimethylxanthine + NADP+ + Formaldehyde + H2O (R07939, EC 1.14.13.179, 1.14.14.1)
  1-Methylxanthine + H2O + Oxygen <=> 1-Methyluric acid + Hydrogen peroxide (R07942, EC 1.17.3.2)
  2 2,3,6-Trihydroxypyridine + 2 Oxygen <=> Blue pigment + 2 Hydrogen peroxide (R07948)
  2,3,6-Trihydroxypyridine + Oxygen + H+ <=> Maleamate + 2 H+ + CO2 (R07949)
  (6Z,9Z,12Z,15Z,18Z)-Tetracosapentaenoyl-CoA + Oxygen <=> (2E,6Z,9Z,12Z,15Z,18Z)-Tetracosahexaenoyl-CoA + Hydrogen peroxide (R07950, EC 1.3.3.6)
  Caffeine + NADH + H+ + Oxygen <=> 1,7-Dimethylxanthine + NAD+ + Formaldehyde + H2O (R07954, EC 1.14.13.179)
  Caffeine + NADH + H+ + Oxygen <=> Theobromine + NAD+ + Formaldehyde + H2O (R07955, EC 1.14.13.178)
  Caffeine + NADPH + H+ + Oxygen <=> Theobromine + NADP+ + Formaldehyde + H2O (R07956, EC 1.14.13.178)
  1,7-Dimethylxanthine + NADH + H+ + Oxygen <=> 7-Methylxanthine + NAD+ + Formaldehyde + H2O (R07957, EC 1.14.13.178)
  1,7-Dimethylxanthine + NADPH + H+ + Oxygen <=> 7-Methylxanthine + NADP+ + Formaldehyde + H2O (R07958, EC 1.14.13.178)
  1,7-Dimethylxanthine + NADH + H+ + Oxygen <=> 1-Methylxanthine + NAD+ + Formaldehyde + H2O (R07959, EC 1.13.12.-)
  1,7-Dimethylxanthine + NADPH + H+ + Oxygen <=> 1-Methylxanthine + NADP+ + Formaldehyde + H2O (R07960, EC 1.13.12.-)
  Theobromine + NADH + H+ + Oxygen <=> 7-Methylxanthine + NAD+ + Formaldehyde + H2O (R07961, EC 1.14.13.179)
  Theobromine + NADPH + H+ + Oxygen <=> 7-Methylxanthine + NADP+ + Formaldehyde + H2O (R07962, EC 1.14.13.179)
  Theobromine + NADH + H+ + Oxygen <=> 3-Methylxanthine + NAD+ + Formaldehyde + H2O (R07963, EC 1.13.12.-)
  Theobromine + NADPH + H+ + Oxygen <=> 3-Methylxanthine + NADP+ + Formaldehyde + H2O (R07964, EC 1.13.12.-)
  7-Methylxanthine + NADH + H+ + Oxygen <=> Xanthine + NAD+ + Formaldehyde + H2O (R07965, EC 1.14.13.128)
  7-Methylxanthine + NADPH + H+ + Oxygen <=> Xanthine + NADP+ + Formaldehyde + H2O (R07966, EC 1.14.13.128)
  3-Methylxanthine + NADH + H+ + Oxygen <=> Xanthine + NAD+ + Formaldehyde + H2O (R07967, EC 1.14.13.179)
  3-Methylxanthine + NADPH + H+ + Oxygen <=> Xanthine + NADP+ + Formaldehyde + H2O (R07968, EC 1.14.13.179)
  1-Methylxanthine + NADH + H+ + Oxygen <=> Xanthine + NAD+ + Formaldehyde + H2O (R07969, EC 1.14.13.178)
  1-Methylxanthine + NADPH + H+ + Oxygen <=> Xanthine + NADP+ + Formaldehyde + H2O (R07970, EC 1.14.13.178)
  Caffeine + NADH + H+ + Oxygen <=> Theophylline + NAD+ + Formaldehyde + H2O (R07971, EC 1.13.12.-)
  Caffeine + NADPH + H+ + Oxygen <=> Theophylline + NADP+ + Formaldehyde + H2O (R07972, EC 1.13.12.-)
  Theophylline + NADH + H+ + Oxygen <=> 3-Methylxanthine + NAD+ + Formaldehyde + H2O (R07973, EC 1.14.13.178)
  Theophylline + NADPH + H+ + Oxygen <=> 3-Methylxanthine + NADP+ + Formaldehyde + H2O (R07974, EC 1.14.13.178)
  Theophylline + NADH + H+ + Oxygen <=> 1-Methylxanthine + NAD+ + Formaldehyde + H2O (R07975, EC 1.14.13.179)
  Theophylline + NADPH + H+ + Oxygen <=> 1-Methylxanthine + NADP+ + Formaldehyde + H2O (R07976, EC 1.14.13.179)
  1,7-Dimethylxanthine + Oxygen + H2O <=> 1,7-Dimethyluric acid + Hydrogen peroxide (R07977, EC 1.17.3.2)
  Theobromine + H2O + Oxygen <=> 3,7-Dimethyluric acid + Hydrogen peroxide (R07978, EC 1.17.3.2)
  7-Methylxanthine + Oxygen + H2O <=> 7-Methyluric acid + Hydrogen peroxide (R07979, EC 1.17.3.2)
  1,3,7-Trimethyluric acid + Oxygen + 2 H2O <=> 3,6,8-Trimethylallantoin + CO2 + Hydrogen peroxide (R07981, EC 1.7.3.3)
  2,6-Dihydroxynicotinate + H2O + Oxygen <=> Maleamate + CO2 + Formate (R07983)
  Pinocembrin + 2-Oxoglutarate + Oxygen <=> Pinobanksin + Succinate + CO2 (R07993, EC 1.14.11.9)
  Liquiritigenin + 2-Oxoglutarate + Oxygen <=> Garbanzol + Succinate + CO2 (R07996, EC 1.14.11.9)
  Butin + 2-Oxoglutarate + Oxygen <=> Fustin + Succinate + CO2 (R07997, EC 1.14.11.9)
  Liquiritigenin + [Reduced NADPH---hemoprotein reductase] + Oxygen <=> Butin + [Oxidized NADPH---hemoprotein reductase] + H2O (R08002, EC 1.14.14.82)
  Eriodictyol chalcone + Oxygen <=> Bracteatin + H2O (R08005, EC 1.21.3.6)
  2',4,4',6'-Tetrahydroxychalcone 4'-O-glucoside + Oxygen <=> Aureusidin 6-O-glucoside + H2O (R08008, EC 1.21.3.6)
  2',3,4,4',6'-Peptahydroxychalcone 4'-O-glucoside + Oxygen <=> Bracteatin 6-O-glucoside + H2O (R08009, EC 1.21.3.6)
  2 2',3,4,4',6'-Peptahydroxychalcone 4'-O-glucoside + Oxygen <=> 2 Aureusidin 6-O-glucoside + 2 H2O (R08010, EC 1.21.3.6)
  4 4-Hydroxylamino-2,6-dinitrotoluene + Oxygen <=> 2 2,2',6,6'-Tetranitro-4,4'-azoxytoluene + 4 H2O (R08020)
  Garbanzol + [Reduced NADPH---hemoprotein reductase] + Oxygen <=> Fustin + [Oxidized NADPH---hemoprotein reductase] + H2O (R08032, EC 1.14.14.82)
  2 4-Hydroxylamino-2,6-dinitrotoluene + 2 2-Hydroxylamino-4,6-dinitrotoluene + Oxygen <=> 2 2,4',6,6'-Tetranitro-2',4-azoxytoluene + 4 H2O (R08037)
  4 2-Hydroxylamino-4,6-dinitrotoluene + Oxygen <=> 2 4,4',6,6'-Tetranitro-2,2'-azoxytoluene + 4 H2O (R08038)
  Ectoine + 2-Oxoglutarate + Oxygen <=> 5-Hydroxyectoine + Succinate + CO2 (R08050, EC 1.14.11.55)
  Isopentenyladenosine-5'-triphosphate + [Reduced NADPH---hemoprotein reductase] + Oxygen <=> trans-Zeatin riboside triphosphate + [Oxidized NADPH---hemoprotein reductase] + H2O (R08053)
  Isopentenyladenosine-5'-diphosphate + [Reduced NADPH---hemoprotein reductase] + Oxygen <=> trans-Zeatin riboside diphosphate + [Oxidized NADPH---hemoprotein reductase] + H2O (R08054)
  N6-(delta2-Isopentenyl)-adenosine 5'-monophosphate + [Reduced NADPH---hemoprotein reductase] + Oxygen <=> trans-Zeatin riboside monophosphate + [Oxidized NADPH---hemoprotein reductase] + H2O (R08055)
  Isopentenyl adenosine + [Reduced NADPH---hemoprotein reductase] + Oxygen <=> trans-Zeatin riboside + [Oxidized NADPH---hemoprotein reductase] + H2O (R08066)
  N6-(Delta2-Isopentenyl)-adenine + [Reduced NADPH---hemoprotein reductase] + Oxygen <=> Zeatin + [Oxidized NADPH---hemoprotein reductase] + H2O (R08068)
  Pinocembrin + 2-Oxoglutarate + Oxygen <=> Chrysin + Succinate + CO2 + H2O (R08081, EC 1.14.20.5)
  Pinobanksin + 2-Oxoglutarate + Oxygen <=> Galangin + Succinate + CO2 + H2O (R08082, EC 1.14.20.6)
  2-Fluorobenzoate + NADH + H+ + Oxygen <=> 2-Fluorocyclohexadiene-cis,cis-1,2-diol-1-carboxylate + NAD+ (R08100, EC 1.14.12.10)
  2-Fluorobenzoate + NADH + H+ + Oxygen <=> 6-Fluorocyclohexadiene-cis,cis-1,2-diol-1-carboxylate + NAD+ (R08101, EC 1.14.12.10)
  Fluorobenzene + NADH + Oxygen + H+ <=> 4-Fluorocyclohexadiene-cis,cis-1,2-diol + NAD+ (R08103, EC 1.14.12.-)
  Fluorobenzene + NADH + H+ + Oxygen <=> 1-Fluorocyclohexadiene-cis,cis-1,2-diol + NAD+ (R08104, EC 1.14.12.-)
  3-Fluorobenzoate + NADH + Oxygen + H+ <=> 3-Fluorocyclohexadiene-cis,cis-1,2-diol-1-carboxylate + NAD+ (R08108, EC 1.14.12.10)
  3-Fluorobenzoate + NADH + H+ + Oxygen <=> 5-Fluorocyclohexadiene-cis,cis-1,2-diol-1-carboxylate + NAD+ (R08109, EC 1.14.12.10)
  4-Fluorobenzoate + NADH + H+ + Oxygen <=> 4-Fluorocyclohexadiene-cis,cis-1,2-diol-1-carboxylate + NAD+ (R08110, EC 1.14.12.10)
  3-Fluorocatechol + Oxygen <=> 2-Fluoro-cis,cis-muconate (R08114, EC 1.13.11.1)
  4-Fluorocatechol + Oxygen <=> 3-Fluoro-cis,cis-muconate (R08115, EC 1.13.11.1)
  2,22-Dideoxyecdysone + Oxygen + 2 Reduced adrenal ferredoxin + 2 H+ <=> 2-Deoxyecdysone + 2 Oxidized adrenal ferredoxin + H2O (R08134, EC 1.14.15.44, 1.14.-.-)
  2,22-Dideoxy-3-dehydroecdysone + Oxygen + 2 Reduced adrenal ferredoxin + 2 H+ <=> 3-Dehydro-2-deoxyecdysone + 2 Oxidized adrenal ferredoxin + H2O (R08138, EC 1.14.15.44, 1.14.-.-)
  Methyl farnesoate + [Reduced NADPH---hemoprotein reductase] + Oxygen <=> Juvenile hormone III + [Oxidized NADPH---hemoprotein reductase] + H2O (R08148, EC 1.14.14.127)
  L-Tryptophan + 2 [Reduced NADPH---hemoprotein reductase] + 2 Oxygen <=> Indole-3-acetaldehyde oxime + 2 [Oxidized NADPH---hemoprotein reductase] + CO2 + 3 H2O (R08160, EC 1.14.14.156)
  Hexadecanoyl-[acp] + 2 Reduced ferredoxin + Oxygen + 2 H+ <=> Hexadecenoyl-[acyl-carrier protein] + 2 Oxidized ferredoxin + 2 H2O (R08161, EC 1.14.19.2)
  Indole-3-acetaldehyde oxime + L-Cysteine + NADPH + Oxygen + H+ <=> S-(Indolylmethylthiohydroximoyl)-L-cysteine + NADP+ + 2 H2O (R08168, EC 1.14.14.45)
  3'-N-Debenzoyl-2'-deoxytaxol + [Reduced NADPH---hemoprotein reductase] + Oxygen <=> 3'-N-Debenzoyltaxol + [Oxidized NADPH---hemoprotein reductase] + H2O (R08173, EC 1.14.14.193, 1.14.-.-)
  Chlorophyllide + Oxygen + NADPH + H+ <=> 7(1)-Hydroxychlorophyllide a + H2O + NADP+ (R08203, EC 1.14.13.122)
  7(1)-Hydroxychlorophyllide a + Oxygen + NADPH + H+ <=> Chlorophyllide b + 2 H2O + NADP+ (R08204, EC 1.14.13.122)
  Androstenedione + NADPH + H+ + Oxygen <=> Testololactone + NADP+ + H2O (R08205, EC 1.14.13.54)
  17alpha-Hydroxyprogesterone + NADPH + H+ + Oxygen <=> Androstenedione + Acetate + NADP+ + H2O (R08206, EC 1.14.13.54)
  Marmesin + [Reduced NADPH---hemoprotein reductase] + Oxygen <=> Psoralen + [Oxidized NADPH---hemoprotein reductase] + Acetone + 2 H2O (R08207, EC 1.14.14.141)
  Betaine aldehyde + Oxygen + H2O <=> Betaine + Hydrogen peroxide (R08211, EC 1.1.3.17)
  Choline + 2 Oxygen + H2O <=> Betaine + 2 Hydrogen peroxide (R08212, EC 1.1.3.17)
  Tegafur + [Reduced NADPH---hemoprotein reductase] + Oxygen <=> 5-FU + Succinic aldehyde + [Oxidized NADPH---hemoprotein reductase] + H2O (R08225, EC 1.14.14.-)
  6-Mercaptopurine + 2 H2O + 2 Oxygen <=> 6-Thiourate + 2 Hydrogen peroxide (R08235, EC 1.17.3.2)
  Irinotecan + 2 [Reduced NADPH---hemoprotein reductase] + 2 Oxygen <=> NPC + Glutaral + 2 [Oxidized NADPH---hemoprotein reductase] + 2 H2O (R08257, EC 1.14.14.-)
  Codeine + [Reduced NADPH---hemoprotein reductase] + Oxygen <=> Norcodeine + Formaldehyde + [Oxidized NADPH---hemoprotein reductase] + H2O (R08264, EC 1.14.14.-)
  Morphine + [Reduced NADPH---hemoprotein reductase] + Oxygen <=> Normorphine + Formaldehyde + [Oxidized NADPH---hemoprotein reductase] + H2O (R08265, EC 1.14.14.1)
  Tamoxifen + Oxygen + NADPH + H+ <=> Tamoxifen N-oxide + NADP+ + H2O (R08266, EC 1.14.13.8)
  Tamoxifen + NADPH + Oxygen + H+ <=> Hydroxytamoxifen + NADP+ + H2O (R08267, EC 1.14.14.1, 1.14.14.-)
  N-Desmethyltamoxifen + NADPH + Oxygen + H+ <=> Endoxifen + NADP+ + H2O (R08270, EC 1.14.14.1)
  Tamoxifen + NADPH + Oxygen + H+ <=> alpha-Hydroxytamoxifen + NADP+ + H2O (R08271, EC 1.14.14.-)
  N-Desmethyltamoxifen + NADPH + H+ + Oxygen <=> alpha-Hydroxy-N-desmethyltamoxifen + H2O + NADP+ (R08274, EC 1.14.14.-)
  Cyclophosphamide + NADPH + H+ + Oxygen <=> 4-Hydroxycyclophosphamide + NADP+ + H2O (R08275, EC 1.14.14.-)
  Ifosfamide + NADPH + H+ + Oxygen <=> 4-Hydroxyifosfamide + NADP+ + H2O (R08285, EC 1.14.14.-)
  Lidocaine + NADPH + Oxygen + H+ <=> 3-Hydroxylidocaine + NADP+ + H2O (R08294, EC 1.14.14.1, 1.14.14.-)
  Felbamate + NADPH + H+ + Oxygen <=> p-Hydroxyfelbamate + NADP+ + H2O (R08303, EC 1.14.14.-)
  Felbamate + NADPH + H+ + Oxygen <=> 2-Hydroxyfelbamate + NADP+ + H2O (R08304, EC 1.14.14.-)
  Carbamazepine + NADPH + H+ + Oxygen <=> Carbamazepine-10,11-epoxide + NADP+ + H2O (R08312, EC 1.14.14.1, 1.14.14.-)
  Carbamazepine + NADPH + H+ + Oxygen <=> 3-Hydroxycarbamazepine + NADP+ + H2O (R08313, EC 1.14.14.-)
  Valproic acid + NADPH + H+ + Oxygen <=> 4-Hydroxyvalproic acid + NADP+ + H2O (R08325, EC 1.14.14.-)
  Valproic acid + NADPH + H+ + Oxygen <=> 5-Hydroxyvalproic acid + NADP+ + H2O (R08326, EC 1.14.14.-)
  Valproic acid + NADPH + H+ + Oxygen <=> 3-Hydroxyvalproic acid + NADP+ + H2O (R08327, EC 1.14.14.-)
  Citalopram + Oxygen + H2O <=> Citalopram aldehyde + Dimethylamine + Hydrogen peroxide (R08346, EC 1.4.3.4)
  Demethylcitalopram + Oxygen + H2O <=> Citalopram aldehyde + Methylamine + Hydrogen peroxide (R08347, EC 1.4.3.4)
  Didemethylcitalopram + H2O + Oxygen <=> Citalopram aldehyde + Ammonia + Hydrogen peroxide (R08348, EC 1.4.3.4)
  Citalopram aldehyde + H2O + Oxygen <=> Citalopram propionic acid + Hydrogen peroxide (R08349, EC 1.2.3.1)
  9-cis-Retinal + Oxygen + H2O <=> 9-cis-Retinoic acid + Hydrogen peroxide (R08384, EC 1.2.3.1)
  Retinoate + [Reduced NADPH---hemoprotein reductase] + Oxygen <=> all-trans-18-Hydroxyretinoic acid + [Oxidized NADPH---hemoprotein reductase] + H2O (R08390, EC 1.14.14.1, 1.14.14.-)
  Retinoate + NADPH + H+ + Oxygen <=> all-trans-5,6-Epoxyretinoic acid + NADP+ + H2O (R08391, EC 1.14.14.1, 1.14.14.-)
  Retinoate + [Reduced NADPH---hemoprotein reductase] + Oxygen <=> all-trans-4-Hydroxyretinoic acid + [Oxidized NADPH---hemoprotein reductase] + H2O (R08392, EC 1.14.14.1, 1.14.14.-)
  1-Methylnicotinamide + Oxygen + H2O <=> N1-Methyl-2-pyridone-5-carboxamide + Hydrogen peroxide + H+ (R08408, EC 1.2.3.1)
  4'-O-Methylnorbelladine + [Reduced NADPH---hemoprotein reductase] + Oxygen <=> N-Demethylnarwedine + [Oxidized NADPH---hemoprotein reductase] + 2 H2O (R08440, EC 1.14.19.-)
  (S)-Autumnaline + NADPH + Oxygen + H+ <=> Isoandrocymbine + NADP+ + 2 H2O (R08448, EC 1.14.21.-)
  Cholesterol + Oxygen + 2 H+ + 2 Reduced adrenal ferredoxin <=> Cholest-5-ene-3beta,26-diol + H2O + 2 Oxidized adrenal ferredoxin (R08505, EC 1.14.15.15)
  17alpha-Hydroxypregnenolone + [Reduced NADPH---hemoprotein reductase] + Oxygen <=> Dehydroepiandrosterone + Acetate + [Oxidized NADPH---hemoprotein reductase] + H2O (R08517, EC 1.14.14.32)
  17alpha-Hydroxyprogesterone + [Reduced NADPH---hemoprotein reductase] + Oxygen <=> Androstenedione + Acetate + [Oxidized NADPH---hemoprotein reductase] + H2O (R08518, EC 1.14.14.32)
  Arachidonate + Oxygen <=> Leukotriene A4 + H2O (R08527, EC 1.13.11.34)
  Tryptamine + Oxygen + NADPH <=> N-Hydroxyl-tryptamine + H2O + NADP+ (R08604, EC 1.14.13.-)
  Indole-3-acetaldehyde oxime + NADPH + Oxygen + H+ <=> Indole-3-acetaldoxime N-oxide + NADP+ + H2O (R08607, EC 1.14.14.45, 1.14.-.-)
  5-Hydroxymethyluracil + 2-Oxoglutarate + Oxygen <=> Uracil 5-carbaldehyde + Succinate + CO2 + H2O (R08610, EC 1.14.11.6)
  Uracil 5-carbaldehyde + 2-Oxoglutarate + Oxygen <=> Uracil 5-carboxylate + Succinate + CO2 (R08611, EC 1.14.11.6)
  L-Phenylalanine + 2 Oxygen + 2 [Reduced NADPH---hemoprotein reductase] <=> (Z)-Phenylacetaldehyde oxime + 2 [Oxidized NADPH---hemoprotein reductase] + CO2 + 3 H2O (R08652, EC 1.14.14.40)
  (Z)-Phenylacetaldehyde oxime + L-Cysteine + NADPH + Oxygen + H+ <=> S-(Phenylacetothiohydroximoyl)-L-cysteine + NADP+ + 2 H2O (R08653, EC 1.14.-.-)
  L-Homophenylalanine + 2 Oxygen + 2 NADPH + 2 H+ <=> 3-Phenylpropionaldoxim + 2 NADP+ + CO2 + 3 H2O (R08655, EC 1.14.13.-)
  (Z)-4-Hydroxyphenylacetaldehyde oxime + Oxygen + NADPH + L-Cysteine + H+ <=> S-(Hydroxyphenylacetothiohydroximoyl)-L-cysteine + NADP+ + 2 H2O (R08659, EC 1.14.-.-)
  L-Valine + 2 Oxygen + 2 [Reduced NADPH---hemoprotein reductase] <=> (E)-2-Methylpropanal oxime + 2 [Oxidized NADPH---hemoprotein reductase] + CO2 + 3 H2O (R08663, EC 1.14.14.38)
  L-Leucine + 2 Oxygen + 2 NADPH + 2 H+ <=> 3-Methylbutyraldehyde oxime + 3 H2O + 2 NADP+ + CO2 (R08664, EC 1.14.13.-)
  Homomethionine + 2 [Reduced NADPH---hemoprotein reductase] + 2 Oxygen <=> 4-Methylthiobutanaldoxime + 2 [Oxidized NADPH---hemoprotein reductase] + CO2 + 3 H2O (R08665, EC 1.14.14.42)
  4-Methylthiobutanaldoxime + L-Cysteine + [Reduced NADPH---hemoprotein reductase] + Oxygen <=> S-(4-Methylthiobutylthiohydroximoyl)-L-cysteine + [Oxidized NADPH---hemoprotein reductase] + 2 H2O (R08666, EC 1.14.14.43)
  Dihomomethionine + 2 [Reduced NADPH---hemoprotein reductase] + 2 Oxygen <=> 5-Methylthiopentanaldoxime + 2 [Oxidized NADPH---hemoprotein reductase] + CO2 + 3 H2O (R08670, EC 1.14.14.42)
  Trihomomethionine + 2 [Reduced NADPH---hemoprotein reductase] + 2 Oxygen <=> 6-Methylthiohexanaldoxime + 2 [Oxidized NADPH---hemoprotein reductase] + CO2 + 3 H2O (R08672, EC 1.14.14.42)
  Tetrahomomethionine + 2 [Reduced NADPH---hemoprotein reductase] + 2 Oxygen <=> 7-Methylthioheptanaldoxime + 2 [Oxidized NADPH---hemoprotein reductase] + CO2 + 3 H2O (R08673, EC 1.14.14.42)
  Pentahomomethionine + 2 [Reduced NADPH---hemoprotein reductase] + 2 Oxygen <=> 8-Methylthiooctanaldoxime + 2 [Oxidized NADPH---hemoprotein reductase] + CO2 + 3 H2O (R08674, EC 1.14.14.42)
  Hexahomomethionine + 2 [Reduced NADPH---hemoprotein reductase] + 2 Oxygen <=> 9-Methylthiononanaldoxime + 2 [Oxidized NADPH---hemoprotein reductase] + CO2 + 3 H2O (R08675, EC 1.14.14.42)
  S-Sulfanylglutathione + Oxygen + H2O <=> Glutathione + Sulfite (R08678, EC 1.13.11.18)
  Amino acid + 2 Oxygen + 2 NADPH + 2 H+ <=> Aldoxime + 2 NADP+ + 3 H2O + CO2 (R08684, EC 1.14.13.-)
  Aldoxime + NADPH + Oxygen + L-Cysteine + H+ <=> S-Alkyl-thiohydroximate + NADP+ + 2 H2O (R08685, EC 1.14.-.-)
  tRNA containing 5-carboxymethylaminomethyl-2-thiouridine + Oxygen + H2O <=> tRNA containing 5-(aminomethyl)-2-thiouridine + Glyoxylate + Hydrogen peroxide (R08702, EC 1.5.3.-)
  7alpha,26-Dihydroxy-4-cholesten-3-one + 2 Oxygen + 2 NADPH + 2 H+ <=> 7alpha-Hydroxy-3-oxo-4-cholestenoate + 2 NADP+ + 3 H2O (R08725)
  Cholest-5-ene-3beta,26-diol + 2 Oxygen + 2 NADPH + 2 H+ <=> 3beta-Hydroxy-5-cholestenoate + 2 NADP+ + 3 H2O (R08726)
  3beta-Hydroxy-5-cholestenoate + Oxygen + NADPH + H+ <=> 3beta,7alpha-Dihydroxy-5-cholestenoate + NADP+ + H2O (R08727, EC 1.14.14.29)
  3alpha,7alpha-Dihydroxy-5beta-cholestan-26-al + Oxygen + 2 H+ + 2 Reduced adrenal ferredoxin <=> 3alpha,7alpha-Dihydroxy-5beta-cholestanate + H2O + 2 Oxidized adrenal ferredoxin (R08760, EC 1.14.15.15)
  3alpha,7alpha,12alpha-Trihydroxy-5beta-cholestan-26-al + Oxygen + 2 H+ + 2 Reduced adrenal ferredoxin <=> 3alpha,7alpha,12alpha-Trihydroxy-5beta-cholestanoate + H2O + 2 Oxidized adrenal ferredoxin (R08761, EC 1.14.15.15)
  2 2-Aminophenol + Oxygen <=> 2 6-Iminocyclohexa-2,4-dienone + 2 H2O (R08762, EC 1.10.3.4)
  6-Hydroxynicotinate + NADH + Oxygen + H+ <=> 2,5-Dihydroxypyridine + NAD+ + CO2 + H2O (R08764, EC 1.14.13.114)
  2-Polyprenylphenol + NADPH + H+ + Oxygen <=> 2-Polyprenyl-6-hydroxyphenol + NADP+ + H2O (R08768, EC 1.14.13.240, 1.14.13.-)
  4-Hydroxy-3-polyprenylbenzoate + 2 Reduced [2Fe-2S] ferredoxin + Oxygen + 2 H+ <=> 3,4-Dihydroxy-5-polyprenylbenzoate + 2 Oxidized [2Fe-2S] ferredoxin + H2O (R08770, EC 1.14.15.45, 1.14.13.-)
  1,8-Cineole + Reduced flavodoxin + Oxygen <=> 6-endo-Hydroxycineole + Oxidized flavodoxin + H2O (R08784, EC 1.14.14.133, 1.14.13.156)
  Geraniol + [Reduced NADPH---hemoprotein reductase] + Oxygen <=> (6E)-8-Hydroxygeraniol + [Oxidized NADPH---hemoprotein reductase] + H2O (R08785, EC 1.14.14.83)
  (S)-Reticuline + [Reduced NADPH---hemoprotein reductase] + Oxygen <=> (S)-Corytuberine + [Oxidized NADPH---hemoprotein reductase] + 2 H2O (R08790, EC 1.14.19.51, 1.14.21.-)
  Tetrahydropalmatine + 2 Oxygen + H+ <=> Palmatine + 2 Hydrogen peroxide (R08795, EC 1.3.3.8)
  Cinnamoyl-CoA + [Reduced NADPH---hemoprotein reductase] + Oxygen <=> p-Coumaroyl-CoA + [Oxidized NADPH---hemoprotein reductase] + H2O (R08815, EC 1.14.14.91, 1.14.13.11)
  Portulacaxanthin II + Oxygen + Dopaxanthin <=> Dopaxanthin + H2O + Dopaxanthin quinone (R08826, EC 1.14.18.-)
  2 Dopaxanthin + Oxygen <=> 2 Dopaxanthin quinone + 2 H2O (R08828, EC 1.10.3.-)
  2 Dopamine + Oxygen <=> 2 Dopamine quinone + 2 H2O (R08832, EC 1.10.3.-)
  3,4-Dihydroxy-L-phenylalanine + Oxygen <=> 4,5-seco-Dopa (R08836, EC 1.13.11.-)
  Benzoate + NADPH + Oxygen <=> Salicylate + NADP+ + H2O (R08838, EC 1.14.13.-)
  Teasterone + [Reduced NADPH---hemoprotein reductase] + Oxygen <=> 7-Oxateasterone + [Oxidized NADPH---hemoprotein reductase] + 2 H2O (R08840, EC 1.14.14.180, 1.14.14.-)
  Typhasterol + [Reduced NADPH---hemoprotein reductase] + Oxygen <=> 7-Oxatyphasterol + [Oxidized NADPH---hemoprotein reductase] + 2 H2O (R08841, EC 1.14.14.180, 1.14.14.-)
  (+)-epi-Isozizaene + 2 Reduced [2Fe-2S] ferredoxin + 2 H+ + Oxygen <=> (5S)-Albaflavenol + 2 Oxidized [2Fe-2S] ferredoxin + H2O (R08851, EC 1.14.15.39, 1.14.13.106)
  (5S)-Albaflavenol + 2 Reduced [2Fe-2S] ferredoxin + 2 H+ + Oxygen <=> Albaflavenone + 2 Oxidized [2Fe-2S] ferredoxin + 2 H2O (R08852, EC 1.14.15.39, 1.14.13.106)
